YTHDF2 modulates the NFKB pathway
YTHDF2 in inflammation: Mechanisms and therapeutic strategies. Junxiu Liu, et al. Genes Dis. 2026 May;13(3). PMC12886528, F3

YTHDF2 modulates the NF-κB pathway. YTHDF2 modulates the NF-κB pathway by regulating downstream RNA targets, exacerbating inflammation, aging, hematopoietic toxicity, and tumor progression

Candidate Homo sapiens genes, from OCR of the figure and alias matching: YTHDF2, MAP2K4, MAP4K4, NFATC1, NFKBIA, ADRB2, NLRC3, NFKBIE, TRAF3, UBXN1, DAPK2, EPHB3, TNFAIP3
